ALOX12 (Homo sapiens): relations recorded in Comparative Toxicogenomics Database
This database curates links between chemicals and genes. Its gene-to-gene pairs are inferred by rule, often only because both genes are linked to the same chemical, so the cited papers may not show a direct effect.

ALOX12 catalyses a step that precedes the step catalysed by APP [PMID 17027136, 28721267].
ALOX12 changes the state of BID [PMID 17027136, 25600587].
ALOX12 controls consumption of arachidonic acid [PMID 17027136].
ALOX12 controls production of 12-HETE [PMID 17027136].
ALOX12 has its expression controlled by CARM1 [PMID 23699174]; PRMT1 [PMID 23699174]; TP53 [PMID 37088170].
ALOX12 is affected by Aflatoxin B2 alpha [PMID 30157460]; CGP 52608 [PMID 28238834]; Glucose [PMID 32942007]; Lactic Acid [PMID 30851411]; Licochalcone B [PMID 33647349]; Platelet Activating Factor [PMID 16386258]; Resveratrol [PMID 17027136]; aflatoxin B1 [PMID 30157460]; aristolochic acid A [PMID 33212167]; baicalein [PMID 12582831, 17027136, 23238474]; benzene [PMID 19162166]; benzo[a]pyrene [PMID 30157460]; calcitriol [PMID 16002434]; cerium trichloride [PMID 28954213]; dioxygen [PMID 35883890]; fenofibrate [PMID 12759900]; hydroquinone [PMID 31256213]; kaempferol [PMID 17027136]; masoprocol [PMID 3928952, 6240459, 9258337, 17027136, 23238474]; methotrexate [PMID 16005536, 17400583]; nickel atom [PMID 24768652]; pesticide [PMID 30248838]; polymyxin B2 [PMID 37088170]; quercetin [PMID 17027136]; sodium arsenite [PMID 23699174, 28229933].
ALOX12 is in a complex with RORA.